MNXR169101: reaction in the MetaNetX namespace

Reaction: H(+) (MNXM1) + N(6)-(dimethylallyl)adenosine 5'-phosphate (MNXM2134) + O2 (MNXM735438) + NADPH (MNXM738702) = 9-ribosyl-trans-zeatin 5'-phosphate (MNXM3375) + NADP(+) (MNXM5) + H2O (WATER)
Mass and charge balanced.
Compounds:
- H(+) (MNXM1; mnx:PROTON), H, charge 1, SMILES [H+]
- N(6)-(dimethylallyl)adenosine 5'-phosphate (MNXM2134; chebi:57526), C15H20N5O7P, charge -2, SMILES CC(C)=CCNC1=NC=NC2=C1N=CN2[C@@H]1O[C@H](COP(=O)([O-])[O-])[C@@H](O)[C@H]1O
- O2 (MNXM735438; chebi:15379), O2, charge 0, SMILES O=O
- NADPH (MNXM738702; chebi:57783), C21H26N7O17P3, charge -4, SMILES NC(=O)C1=CN([C@@H]2O[C@H](COP(=O)([O-])OP(=O)([O-])OC[C@H]3O[C@@H](N4C=NC5=C4N=CN=C5N)[C@H](OP(=O)([O-])[O-])[C@@H]3O)[C@@H](O)[C@H]2O)C=CC1
- 9-ribosyl-trans-zeatin 5'-phosphate (MNXM3375; chebi:87947), C15H20N5O8P, charge -2, SMILES C/C(=C\CNC1=NC=NC2=C1N=CN2[C@@H]1O[C@H](COP(=O)([O-])[O-])[C@@H](O)[C@H]1O)CO
- NADP(+) (MNXM5; chebi:58349), C21H25N7O17P3, charge -3, SMILES NC(=O)C1=CC=C[N+]([C@@H]2O[C@H](COP(=O)([O-])OP(=O)([O-])OC[C@H]3O[C@@H](N4C=NC5=C4N=CN=C5N)[C@H](OP(=O)([O-])[O-])[C@@H]3O)[C@@H](O)[C@H]2O)=C1
- H2O (WATER; mnx:WATER), H2O, charge 0, SMILES [H]O[H]

The same reaction in each source database:
- Rhea 47812: N(6)-(dimethylallyl)adenosine 5'-phosphate + NADPH + O2 + H(+) = 9-ribosyl-trans-zeatin 5'-phosphate + NADP(+) + H2O
